Ligand: α-scorpion toxin 2
Type: peptide

Targets:
- Nav1.2 [Scn2a] (gating inhibitor, slows inactivation; pEC50 9.1; rat; Inhibitor of fast activation; PMID 14978247)
- Nav1.2 [Scn2a] (gating inhibitor, slows inactivation; pKd 8.7; rat; Inhibitor of fast activation; PMID 8663157)
- Nav1.5 [Scn5a] (gating inhibitor, slows inactivation; pKd 7.7; rat; Inhibitor of fast activation; PMID 8663157)